vomilenine glucosyltransferase
Rhea reaction RHEA:19385

Enzyme classification: EC 2.4.1.219, vomilenine glucosyltransferase
Equation: vomilenine + UDP-alpha-D-glucose = raucaffricine + UDP + H(+)
Left side:
- vomilenine: CHEBI:16408; formula C21H22N2O3, charge 0; SMILES C/C=C1/[C@@H](O)N2[C@H]3C[C@@H]1C1[C@@H](OC(C)=O)[C@@]4(C[C@@H]12)C3=Nc1ccccc14
- UDP-alpha-D-glucose [UDP-α-D-glucose(2−)]: CHEBI:58885; formula C15H22N2O17P2, charge -2; SMILES O=c1ccn([C@@H]2O[C@H](COP(=O)([O-])OP(=O)([O-])O[C@H]3O[C@H](CO)[C@@H](O)[C@H](O)[C@H]3O)[C@@H](O)[C@H]2O)c(=O)[nH]1
Right side:
- raucaffricine: CHEBI:17400; formula C27H32N2O8, charge 0; SMILES C/C=C1/[C@@H](O[C@@H]2O[C@H](CO)[C@@H](O)[C@H](O)[C@H]2O)N2[C@H]3C[C@@H]1C1[C@@H](OC(C)=O)[C@@]4(C[C@@H]12)C3=Nc1ccccc14
- UDP [UDP(3−)]: CHEBI:58223; formula C9H11N2O12P2, charge -3; SMILES O=c1ccn([C@@H]2O[C@H](COP(=O)([O-])OP(=O)([O-])[O-])[C@@H](O)[C@H]2O)c(=O)[nH]1
- H(+) [hydron]: CHEBI:15378; formula H, charge 1; SMILES [H+]
Reaction SMILES (left to right): [H][C@@]12C[C@@]3([H])/C4=N/C5=CC=CC=C5[C@]45C[C@@H](C1[C@H]5OC(C)=O)N3[C@H](O)/C2=C/C.O=C1C=CN([C@@H]2O[C@H](COP(=O)([O-])OP(=O)([O-])O[C@H]3O[C@H](CO)[C@@H](O)[C@H](O)[C@H]3O)[C@@H](O)[C@H]2O)C(=O)N1>>[H][C@@]12C[C@@]3([H])/C4=N/C5=CC=CC=C5[C@]45C[C@@H](C1[C@H]5OC(C)=O)N3[C@H](O[C@@H]1O[C@H](CO)[C@@H](O)[C@H](O)[C@H]1O)/C2=C/C.O=C1C=CN([C@@H]2O[C@H](COP(=O)([O-])OP(=O)([O-])[O-])[C@@H](O)[C@H]2O)C(=O)N1.[H+]
Status: approved, chemically balanced.
Gene Ontology function: GO:0050506 vomilenine glucosyltransferase activity
Cross-references: MetaCyc 2.4.1.219-RXN; KEGG R05882
Comment: Published in: "Enzymatic formation of raucaffricine, the major indole alkaloid of Rauwolfia serpentina cell-suspension cultures." Ruyter, C.M. and Stockigt, J. Helv. Chim. Acta 74:1707-1712 (1991).

Enzymes curated in Swiss-Prot (1 proteins, 1 organisms):
- Rauvolfia serpentina (Serpentine wood) (Ophioxylon serpentinum): RG, Raucaffricine-O-beta-D-glucosidase (Q9SPP9; experimental; PMID:10975500, PMID:22004291)

Literature: PMID:10975500, PMID:10234858
